MNXR205524: reaction in the MetaNetX namespace

Reaction: 2E,6Z,9Z,12Z-octadecatetraenoyl-CoA (MNXM1560320) + H2O (WATER) = 3(S)-hydroxy-6Z,9Z,12Z-octadecatrienoyl-CoA (MNXM1560321)
Mass and charge balanced.

The same reaction in each source database:
- VMH HMR_3453: Water + 2E,6Z,9Z,12Z-octadecatetraenoyl-CoA => 3(S)-hydroxy-6Z,9Z,12Z-octadecatrienoyl-CoA
- VMH RE2990X: Water + 2E,6Z,9Z,12Z-octadecatetraenoyl-CoA => 3(S)-hydroxy-6Z,9Z,12Z-octadecatrienoyl-CoA
